Pathway figure: CircRNAs regulate Hippo signaling in cardiovascular diseases (By Biorender)
Paper: Circular RNA-mediated regulation of key signaling pathways in cardiovascular diseases: a review. Qianhui You, et al. J Adv Res. 2026 Jun;84(NA). PMC13227258, F6
Candidate Homo sapiens genes, from OCR of the figure and alias matching: MST1, SAV1, LATS2, LATS1, YTHDF3

Caption: CircRNAs regulate Hippo signaling in cardiovascular diseases (By Biorender). CircRNAs orchestrate the Hippo-YAP/TAZ pathway through multifaceted mechanisms, contributing to cardiovascular disease progression. MST1/2-SAV1 phosphorylation activates LATS1/2, which phosphorylates YAP/TAZ. Inactivated YAP/TAZ remains cytoplasmic, while nuclear YAP/TAZ binds TEAD1-4 to drive transcription of genes linked to proliferation, apoptosis, and fibrosis in cardiac fibrosis, cardiomyopathy, and myocardial infarction
